Automatic matches of the figure's words to Homo sapiens gene names (unchecked): AIMP2, PDGFA, PDGFB, PDGFC, PDGFD, PDGFRB, PDGFRA, CRK, MAPK14, MAPK1, GRAP2, AHSA1, POLDIP2, MAPK11, MAPK12, MAPK13, CREB1, CREB3, CREB5, CREB3L1, CREB3L2, CREB3L3, CREB3L4, CREM, ATF1, ATF2, FOS, FOSB, JUN, JUNB, JUND, CCND1, CCND2, CCND3

Caption: PDGF-loaded PVA based microneedle was fabricated by Teflon mold method. In vivo studies showed an enhancement of tendon healing quality through angiogenesis in rat achilles tendon injury model. Followed up experiments including high-throughput RNA sequence further revealed role of MAPK/p38 pathways in PDGF tendon healing process. After combination of PDGF and PDGFR, MAPK/p38 signaling pathway was activated. Phosphorylation of p38 was entered into nucleus and combined with transcriptional factors. Two predicted promoters of Cyclin D, CREB and AP-1, downstream molecules of p38, were then transactivation and the expression of Cyclin D was upregulated. With the upregulation of Cyclin D, cell proliferation was enhanced leading to angiogenesis and tendon healing enhancement.
Paper: PDGF-loaded microneedles promote tendon healing through p38/cyclin D1 pathway mediated angiogenesis. Xuanzhe Liu, et al. Mater Today Bio. 2022 Dec;16:100428. PMC9552114, AF1
Pathway figure: PDGF-loaded microneedles promote tendon healing through p38/cyclin D1 pathway mediated angiogenesis
